Pathway: protein pupylation
Organism: Parafrankia sp. (strain EAN1pec)

Class: Protein modification

Member: Pup--protein ligase, gene pafA (Franean1_4874), UniProt A8LH49, EC 6.3.1.19
  ATP + [prokaryotic ubiquitin-like protein]-L-glutamate + [protein]-L-lysine = ADP + phosphate + N(6)-([prokaryotic ubiquitin-like protein]-gamma-L-glutamyl)-[protein]-L-lysine.
  Function: Catalyzes the covalent attachment of the prokaryotic ubiquitin-like protein modifier Pup to the proteasomal substrate proteins, thereby targeting them for proteasomal degradation. This tagging system is termed pupylation. The ligation reaction involves the side-chain carboxylate of the C-terminal glutamate of Pup and the side-chain amino group of a substrate lysine.
  Evidence for the pathway: by sequence model
